# NANOS1
Organism: Homo sapiens
Identifier: Q8WY41
Protein name: Nanos homolog 1

Regulation collected from pathway and interaction resources:
1. CNOT1+CNOT10+CNOT11+CNOT2+CNOT3+CNOT4+CNOT6+CNOT6L+CNOT7+CNOT8+CNOT9+TNKS1BP1 complex inhibits NANOS1 [SIGNOR; PMID 31320642]
2. Signalling regulators without a cited paper, each activates NANOS1: DYRK4, TGFBR2 [Wang]
3. CNOT1+CNOT10+CNOT11+CNOT2+CNOT3+CNOT4+CNOT6+CNOT6L+CNOT7+CNOT8+CNOT9+TNKS1BP1 complex represses the mRNA of NANOS1 [SIGNOR; PMID 31320642]
4. Binding partners, no direction known: CNOT1 [ELM, HINT, LMPID, Lit-BM-17; PMID 24736845, 33961781]; PUM2 [HPRD, Lit-BM-17; PMID 12690449]

Intercellular roles and location: intracellular